Reaction: NAD+ + H2O + o-Methylbenzaldehyde <-> NADH + H+ + o-Toluate (SABIO-RK)

Homo sapiens: aldehyde dehydrogenase (NAD+) (EC 1.2.1.3), ALDH2 (P05091). Source: Kinetics and Specificity of Human Liver Aldehyde Dehydrogenases toward Aliphatic, Aromatic, and Fused Polycyclic Aldehydes (PMID 8605195).
  H2O + NAD+ + o-Methylbenzaldehyde => NADH + H+ + o-Toluate; tissue liver; pH 9.5, 25 °C; Km(o-Methylbenzaldehyde) 1.3e-06 ± 4e-07 M, kcat 2.75 ± 0.6167 s^-1